Possible Homo sapiens genes, matched automatically to the figure's text: SGK1, SMO, DKK1, CTNNB1
Possible Mus musculus genes, matched automatically to the figure's text: Sgk1, Smo, Dkk1, Ctnnb1

Caption: Possible crosstalk of intracellular signaling pathways affected by glucocorticoid exposure.Blue: Glucocorticoid receptor (GR) signaling; red: major pathway of the phosphoinositide 3-kinase (PI3K)/Akt signaling; green: major pathway of the Wnt signaling; and orange: major pathway of the hedgehog signaling. Arrow head: Positive regulation; T bar: negative regulation; and dotted line: detailed mechanisms were unidentified. DKK1: Dickkopf1; GSK-3β: glycogen synthase kinase-3 beta; mTOR: mammalian target of rapamycin; SGK1: serum- and glucocorticoid-inducible kinase 1; SMO: smoothened.
Paper: Impact of glucocorticoid on neurogenesis. Haruki Odaka, et al. Neural Regen Res. 2017 Jul;12(7):1028-1035. PMC5558474, F3
Pathway figure: Impact of glucocorticoid on neurogenesis
